A compound

Properties:
  Formula: C15H10O7
  Exact mass: 302.0427
  Mol weight: 302.23

Classification:
  Lipids > PK  Polyketides > PK12 Flavonoids > PK1211 Flavones and Flavonols
  Phytochemical compounds > Flavonoids > Flavonoids > Flavonols

The compound described above: 8-Hydroxykaempferol
KEGG compound C02806
Also called: Herbacetin; 3,4',5,7,8-Pentahydroxyflavone

Cross-references:
  CAS: 527-95-7
  PubChem: 5756
  LIPIDMAPS: LMPK12113149
  KNApSAcK: C00001048
  NIKKAJI: J11.871K
